# Mitogen-activated protein kinase kinase kinase 1 without Magnesium (Mitogen-activated protein kinase kinase kinase 1, MAP3K1, UniProt Q13233)

Organism: Homo sapiens
EC: 2.7.11.25

## Regulation
GTPase HRas with GTP activates (+) Mitogen-activated protein kinase kinase kinase 1 without Magnesium
Mitogen-activated protein kinase kinase kinase 1 without Magnesium activates (+) Dual specificity mitogen-activated protein kinase kinase 1
Mitogen-activated protein kinase kinase kinase 1 without Magnesium activates (+) Dual specificity mitogen-activated protein kinase kinase 4
Mitogen-activated protein kinase kinase kinase 1 without Magnesium activates (+) I-kappa-B kinase (IKK) complex
Activated Ras-related C3 botulinum toxin substrate 1 activates (+) Mitogen-activated protein kinase kinase kinase 1 without Magnesium
Mitogen-activated protein kinase kinase kinase 1 without Magnesium activates (+) Dual specificity mitogen-activated protein kinase kinase 4 and Phosphate
Evolutionarily conserved signaling intermediate in Toll pathway, mitochondrial activates (+) Mitogen-activated protein kinase kinase kinase 1 without Magnesium
Mitogen-activated protein kinase kinase kinase 1 without Magnesium activates (+) Inhibitor of nuclear factor kappa-B kinase
Ras-related C3 botulinum toxin substrate 1 activates (+) Mitogen-activated protein kinase kinase kinase 1 without Magnesium
Mitogen-activated protein kinase kinase kinase 1 without Magnesium activates (+) Mitogen-activated protein kinase 8 without Magnesium
Mitogen-activated protein kinase kinase kinase 1 without Magnesium activates (+) Mitogen-activated protein kinase 14 with Magnesium

## Function
Component of a protein kinase signal transduction cascade. Activates the ERK and JNK kinase pathways by phosphorylation of MAP2K1 and MAP2K4. Activates CHUK and IKBKB, the central protein kinases of the NF-kappa-B pathway